Complex: CCC complex
Organism: Homo sapiens
Source: CORUM
Cell line: HEK293T cells; HeLa cells
Purification: coimmunoprecipitation; fluorescence technology
Reference: PMID 25355947
All 10 human COMMD family members coprecipitated endogenous CCDC93. The interaction experiments validated the notion that these factors form a multiprotein complex. COMMD1 is directly linked to early endosomes through its interaction with a protein complex containing CCDC22, CCDC93, and C16orf62. In the absence of the CCC complex or its recruitment to endosomes, ATP7A is mislocalized and does not traffic in response to copper availability, resulting in altered copper handling.
Synonyms: CCC (COMMDs1-10, CCDC22, CCDC93, C16orf62) multiprotein complex
Functions: early endosome; copper ion homeostasis
Disease: Depletion of CCC complex components leads to lack of copper-dependent movement of the copper transporter ATP7A from endosomes, resulting in intracellular copper accumulation and modest alterations in copper homeostasis in humans with CCDC22 mutations.

Subunits (13):
- COMMD5 (COMM domain containing 5): COMM domain-containing protein 5
- COMMD3 (COMM domain containing 3): COMM domain-containing protein 3
- COMMD10 (COMM domain containing 10): COMM domain-containing protein 10
- COMMD6 (COMM domain containing 6): COMM domain-containing protein 6
- COMMD2 (COMM domain containing 2): COMM domain-containing protein 2
- CCDC22 (CCC complex scaffolding subunit CCDC22): Coiled-coil domain-containing protein 22
- COMMD4 (COMM domain containing 4): COMM domain-containing protein 4
- COMMD7 (COMM domain containing 7): COMM domain-containing protein 7
- CCDC93 (CCC complex scaffolding subunit CCDC93): Coiled-coil domain-containing protein 93
- COMMD1 (copper metabolism domain containing 1): COMM domain-containing protein 1
- COMMD8 (COMM domain containing 8): COMM domain-containing protein 8
- VPS35L (VPS35 endosomal protein sorting factor like): VPS35 endosomal protein-sorting factor-like
- COMMD9 (COMM domain containing 9): COMM domain-containing protein 9
